Summary of Treg-of-B (P) cell generation and their molecular mechanisms in alleviation of asthmatic inflammation
STAT6 Pathway Is Critical for the Induction and Function of Regulatory T Cells Induced by Mucosal B Cells. Kuan-Hua Chu, et al. Front Immunol. 2020;11:615868. PMC7878545, F6

The summary of Treg-of-B (P) cell generation and their molecular mechanisms in alleviation of asthmatic inflammation. In the process of generation of Treg-of-B (P) cells, Peyer’s patch B cells would activate T cells with STAT6 phosphorylation. Phosphorylated STAT6 could trigger IL-4 production and then lead to positive feedback loop to increase the cell viability, via enhancing Bcl-2 and BclXL, and reducing Bax, and sustain the STAT6 phosphorylation. Phosphorylated STAT6 would regulate LAG3 expression, which mediated the suppressive ability of Treg-of-B (P) cells and alleviated murine model of airway inflammation.

Candidate Homo sapiens genes, from OCR of the figure and alias matching: STAT6, LAG3, BAX, AHR
Candidate Mus musculus genes, from OCR of the figure and alias matching: Stat6, Lag3, Bax, Ahr
